OGN (osteoglycin)
Signalling relations curated in SPIKE. Organism: Homo sapiens.

Interacts with: NCOA1 [PMID 17474147]; ABL1 [PMID 17474147]; SRC [PMID 17474147]; MTTP [PMID 17474147]; CRK [PMID 17474147]; AHSA1 [PMID 17474147]